MNXR161941: Phospholipid: diacylglycerol acyltransferase (16:0/20:5(5Z,8Z,11Z,14Z,17Z)/18:3(6Z,9Z,12Z))

Reaction: 1,2-Diacyl-sn-glycerol(16:0/20:5(5Z,8Z,11Z,14Z,17Z)) (MNXM1091517) + Phosphatidylethanolamine(16:1(9Z)/18:3(6Z,9Z,12Z)) (MNXM1093861) = Triacylglycerol (16:0/20:5(5Z,8Z,11Z,14Z,17Z)/18:3(6Z,9Z,12Z)) (MNXM1094182) + a 1-acyl-sn-glycero-3-phosphoethanolamine (n-C16:1) (MNXM6601)
Not balanced or not checked.
Compounds:
- 1,2-Diacyl-sn-glycerol(16:0/20:5(5Z,8Z,11Z,14Z,17Z)) (MNXM1091517; biggM:12dgr160205n3)
- Phosphatidylethanolamine(16:1(9Z)/18:3(6Z,9Z,12Z)) (MNXM1093861; biggM:pe1619Z183n6)
- Triacylglycerol (16:0/20:5(5Z,8Z,11Z,14Z,17Z)/18:3(6Z,9Z,12Z)) (MNXM1094182; biggM:tag160205n3183n6)
- a 1-acyl-sn-glycero-3-phosphoethanolamine (n-C16:1) (MNXM6601; metacycM:CPD0-2151), C21H42NO7P, charge 0, SMILES CCCCCCCCC=CCCCCCC(=O)OC[C@@H](O)COP(=O)([O-])OCC[NH3+]

The same reaction in each source database:
- BiGG PLDAGAT_PALM_EPA_GLNA_PE_11_c (Phospholipid: diacylglycerol acyltransferase (16:0/20:5(5Z,8Z,11Z,14Z,17Z)/18:3(6Z,9Z,12Z))): 1-Acyl-sn-glycero-3-phosphoethanolamine (n-C16:1) + Triacylglycerol (16:0/20:5(5Z,8Z,11Z,14Z,17Z)/18:3(6Z,9Z,12Z)) = 1,2-Diacyl-sn-glycerol(16:0/20:5(5Z,8Z,11Z,14Z,17Z)) + Phosphatidylethanolamine(16:1(9Z)/18:3(6Z,9Z,12Z))
